Organism: Escherichia coli K-12 MG1655
Location: Cell inner membrane; Multi-pass membrane protein
General function: Involved in phosphoenolpyruvate-dependent sugar phosphotransferase system
Specific function: The phosphoenolpyruvate-dependent sugar phosphotransferase system (PTS), a major carbohydrate active -transport system, catalyzes the phosphorylation of incoming sugar substrates concomitant with their translocation across the cell membrane. This system is involved in N-acetylgalactosamine transport

Reactions:
D-Galactosamine + Protein N(pi)-phospho-L-histidine <=> D-Galactosamine 6-phosphate + Protein histidine

Metabolites:
D-Galactosamine; D-Galactosamine 6-phosphate; N-Acetyl-b-D-galactosamine

Gene Ontology:
Component: cell part; integral to membrane; intrinsic to membrane; membrane part
Process: carbohydrate transport; establishment of localization; phosphoenolpyruvate-dependent sugar phosphotransferase system; transport

References:
PMID 9278503, PMID 15919996, PMID 16738553, PMID 8932697

Protein: N-acetylgalactosamine permease IIC component 1 (agaC, b3139, UniProt P42910); also called EIIC-Aga, PTS system N-acetylgalactosamine-specific EIIC component 1